SK&F 91581
KEGG compound C11799

[Properties]
Formula: C8H14N4S
Exact mass: 198.0939
Mol weight: 198.2886

[Cross-references]
CAS: 34970-65-5
PubChem: 13963
ChEBI: 8987
NIKKAJI: J366.839H
